Organism: Clostridium botulinum (strain Hall / ATCC 3502 / NCTC 13319 / Type A)

Sub-pathway: L-histidine from 5-phospho-alpha-D-ribose 1-diphosphate
Step 2 of 9: Phosphoribosyl-ATP pyrophosphatase, gene hisE (CBO1574), UniProt A5I248, EC 3.6.1.31
  1-(5-phospho-beta-D-ribosyl)-ATP + H2O = 1-(5-phospho-beta-D-ribosyl)-5'-AMP + diphosphate + H(+) [RHEA:22828]
  Location: Cytoplasm
  Evidence for the pathway: by sequence model
Step 3 of 9: Phosphoribosyl-AMP cyclohydrolase, gene hisI (CBO1573), UniProt A5I247, EC 3.5.4.19
  1-(5-phospho-beta-D-ribosyl)-5'-AMP + H2O = 1-(5-phospho-beta-D-ribosyl)-5-[(5-phospho-beta-D-ribosylamino)methylideneamino]imidazole-4-carboxamide [RHEA:20049]
  Cofactors: Mg(2+), Zn(2+)
  Location: Cytoplasm
  Evidence for the pathway: by sequence model
Step 4 of 9: 1-(5-phosphoribosyl)-5-[(5-phosphoribosylamino)methylideneamino] imidazole-4-carboxamide isomerase, gene hisA (CBO1570), UniProt A5I244, EC 5.3.1.16
  1-(5-phospho-beta-D-ribosyl)-5-[(5-phospho-beta-D-ribosylamino)methylideneamino]imidazole-4-carboxamide = 5-[(5-phospho-1-deoxy-D-ribulos-1-ylimino)methylamino]-1-(5-phospho-beta-D-ribosyl)imidazole-4-carboxamide [RHEA:15469]
  Location: Cytoplasm
  Evidence for the pathway: by sequence model
Step 5 of 9: Imidazole glycerol phosphate synthase subunit HisF, gene hisF (CBO1572), UniProt A5I246, EC 4.3.2.10
  5-[(5-phospho-1-deoxy-D-ribulos-1-ylimino)methylamino]-1-(5-phospho-beta-D-ribosyl)imidazole-4-carboxamide + L-glutamine = D-erythro-1-(imidazol-4-yl)glycerol 3-phosphate + 5-amino-1-(5-phospho-beta-D-ribosyl)imidazole-4-carboxamide + L-glutamate + H(+) [RHEA:24793]
  Location: Cytoplasm
  Evidence for the pathway: by sequence model
Step 6 of 9: Imidazoleglycerol-phosphate dehydratase, gene hisB (CBO1568), UniProt A5I242, EC 4.2.1.19
  D-erythro-1-(imidazol-4-yl)glycerol 3-phosphate = 3-(imidazol-4-yl)-2-oxopropyl phosphate + H2O [RHEA:11040]
  Location: Cytoplasm
  Evidence for the pathway: by sequence model
Step 7 of 9: Histidinol-phosphate aminotransferase, gene hisC (CBO1571), UniProt A5I245, EC 2.6.1.9
  L-histidinol phosphate + 2-oxoglutarate = 3-(imidazol-4-yl)-2-oxopropyl phosphate + L-glutamate [RHEA:23744]
  Cofactors: pyridoxal 5'-phosphate
  Evidence for the pathway: by sequence model

Pathway: L-histidine biosynthesis (amino-acid biosynthesis) in Clostridium botulinum (strain Hall / ATCC 3502 / NCTC 13319 / Type A).
